Titin-Telethonin complex
Organism: Mus musculus
Complex Portal accession: CPX-127
Also called: Titin-Tcap complex
Assembly: Heterotrimer

The complex between the N-terminus of the giant sarcomeric filament protein titin with the Z-disk ligand, telethonin is believed to anchor titin in the Z-disk of the skeletal and cardiac sarcomere. The extensive interactions between the two proteins indicate that Telethonin provides a 'bridge' that anchors the ends of two different Titin molecules to the Z disk. There is evidence that Telethonin binding to Titin might be essential for the initial assembly, stabilization and functional integrity of the Titin filament and hence important for muscle contraction relaxation in mature myofibrils.

Properties: The N-terminus of Titin comprising of Z1 and Z2 IgG-like domains is assembled into an antiparallel sandwich complex with the titin-binding domain of telethonin with a 2:1 stoichiometry. Telethonin has a pseudosymmetric structure which mediates a palindromic arrangement of two Titin filaments. This arrangement is unique, previously found only in palindromic or pseudopalindromic protein-DNA complexes. Structural and binding evidence suggests that telethonin might act as a Titin-Titin crosslinker, indicating the binding is very tight. It is believed that the Titin N-terminus-Telethonin complex forms a core that interacts with several ligands both inside and outside the sarcomeric Z disk, including MLP, sAnkyrin, the beta subunit of the minK potassium channel , gamma-filamin/ABP-L, alpha actinin and the telethonin binding protein of the Z disk (FATZ).

Gene Ontology: Titin-Telethonin complex (GO:1990733); skeletal muscle contraction (GO:0003009); muscle filament sliding (GO:0030049); cardiac muscle contraction (GO:0060048); sarcomere organization (GO:0045214); cardiac myofibril assembly (GO:0055003); FATZ binding (GO:0051373); ion channel binding (GO:0044325); actinin binding (GO:0042805); structural constituent of muscle (GO:0008307)

Components:
- Ttn (Titin, UniProt A2ASS6), 2 copies
- Tcap (Telethonin, UniProt O70548), 1 copy

Evidence: biological system reconstruction evidence based on orthology evidence used in manual assertion (ECO:0005544)
References: PMID 16407954